VPS8
Type: protein
Organism: Homo sapiens
Identifier: Q8N3P4
Protein name: Vacuolar protein sorting-associated protein 8 homolog

Curated causal relations that act on it:
- Ub:E2 (complex: E2 conjugating enzyme, Ubiquitin) up-regulates the activity of VPS8 by ubiquitination.
  Evidence (PMID 34199813; Homo sapiens): The ubiquitination process is mediated sequentially by three classes of enzymes consisting of a Ub-activating enzyme E1, a Ub-conjugating enzyme E2, and a Ub ligase E3. Ub is first activated by E1 in an adenosine 5′-triphosphate (ATP)-dependent manner t